Automatic matches of the figure's words to Homo sapiens gene names (unchecked): GRB10, GIGYF1, GIGYF2, ZNF598, RBM12, TNRC6B

Caption: A highly interconnected network was identified based on novel de novo mutations identified in this study (Note: one additional de novo missense mutation was recently identified in ). Gene ontology annotation of the genes in this network suggests involvement of the insulin-like growth factor signaling pathway (GIGYF1, GIGYF2, GRB10; accession GO:0048009), which has been previously implicated in the development of ASD . Furthermore, GIGYF2 and ZNF598 form part of the m4EHP mRNA binding complex and have widespread translational repression roles, especially in the brain and lungs . Red stars: de novo LGD mutations (frameshift, stop-gained, splice-site); Blue stars: de novo missense mutations; Purple star: CNV deletion.
Paper: Excess of rare, inherited truncating mutations in autism. Niklas Krumm, et al. Nat Genet. 2015 Jun;47(6):582-588. PMC4449286, F5
Pathway figure: Excess of rare, inherited truncating mutations in autism
